MNXR176548: RXN-12994.c

Reaction: NAD(P) (MNXM137) + 3-hydroxy-eicosatrienoyl [acp] (MNXM484252) = NAD(P)H (MNXM162231) + 3-oxo-eicosatrienoyl [acp] (MNXM484498)
Not balanced or not checked.
EC numbers: 1.1.1.100 (3-oxoacyl-[acyl-carrier-protein] reductase)

The same reaction in each source database:
- ModelSEED rxn23297 (RXN-12994.c): H+ + 3-oxo-eicosatrienoyl [acp] + NADH-P-OR-NOP = 3-hydroxy-eicosatrienoyl [acp] + NAD-P-OR-NOP
